Mtfmt (MGI:MGI:1916856)
Organism: Mus musculus
Type: Gene Ontology causal activity model

Other statements:
- Mtfmt (located in mitochondrion (part of brain)) [PMID 14651853]
- Mtfmt (located in mitochondrion (part of heart)) [PMID 14651853]
- Mtfmt (located in mitochondrion (part of liver)) [PMID 14651853]
- Mtfmt (located in mitochondrion (part of metanephros)) [PMID 14651853]
- Mtfmt (located in mitochondrion) [PMID 18614015]